Causal activity model. Organism: Danio rerio.

1. activity of sec24c [mutant phenotype: PMID 40131364]
   is causally upstream of or within maintenance of lens transparency [mutant phenotype: PMID 40131364]

2. activity of sec24c [genetic interaction, mutant phenotype: PMID 40131364]
   is causally upstream of or within thigmotaxis [genetic interaction, mutant phenotype: PMID 40131364]

3. activity of sec24d [genetic interaction, mutant phenotype: PMID 40131364]
   is causally upstream of or within thigmotaxis [genetic interaction, mutant phenotype: PMID 40131364]

4. activity of sec24c [genetic interaction, mutant phenotype: PMID 40131364]
   is causally upstream of or within cerebellum development [genetic interaction, mutant phenotype: PMID 40131364]

5. activity of sec24d [genetic interaction: PMID 40131364]
   is causally upstream of or within cerebellum development [genetic interaction: PMID 40131364]

Gene products: sec24c, sec24d

Model: Thigmotaxis enabled by sec24c and sec24d Drer